L-tryptophan biosynthesis in Hydrogenovibrio crunogenus (strain DSM 25203 / XCL-2) (Thiomicrospira crunogena)

Class: Amino-acid biosynthesis

Sub-pathway: L-tryptophan from chorismate
Step 2 of 5: Anthranilate phosphoribosyltransferase, gene trpD (Tcr_0268), UniProt Q31J09, EC 2.4.2.18
  N-(5-phospho-beta-D-ribosyl)anthranilate + diphosphate = 5-phospho-alpha-D-ribose 1-diphosphate + anthranilate [RHEA:11768]
  Cofactors: Mg(2+)
  Function: Catalyzes the transfer of the phosphoribosyl group of 5-phosphorylribose-1-pyrophosphate (PRPP) to anthranilate to yield N-(5'-phosphoribosyl)-anthranilate (PRA).
  Evidence for the pathway: by sequence model
Step 5 of 5: Tryptophan synthase alpha chain, gene trpA (Tcr_0804), UniProt Q31HH3, EC 4.2.1.20
  (1S,2R)-1-C-(indol-3-yl)glycerol 3-phosphate + L-serine = D-glyceraldehyde 3-phosphate + L-tryptophan + H2O [RHEA:10532]
  Function: The alpha subunit is responsible for the aldol cleavage of indoleglycerol phosphate to indole and glyceraldehyde 3-phosphate.
  Evidence for the pathway: by sequence model
